One subsystem of iAM_Pc455, a genome-scale metabolic model of Plasmodium cynomolgi strain B: 1 reaction and 1 gene.
The model file names no subsystems; reactions are grouped by the subsystem or pathway that their identifiers have in BiGG, VMH, KEGG or MetaCyc, so a group may be only a fragment of its pathway.

reaction | equation | compartment | EC | gene rule | PMID
L-lysine-alpha-ketoglutarate reductase | 2-Oxoglutarate + H+ + L-Lysine + NADPH => H2O + NADP+ + L Saccharopine | cytosol | - | PCYB_041150 | -

Subsystem: Amino acid metabolism: Lysine degradation